perfluorooctane sulfonic acid (part 34 of 39)
Mus musculus, Comparative Toxicogenomics Database, MeSH C076994

- [perfluorooctane sulfonic acid co-treated with Pectins] results in increased expression of TKT mRNA (PMID 36331819)
- [perfluorooctane sulfonic acid co-treated with Pectins] results in increased expression of TLCD1 mRNA (PMID 36331819)
- [perfluorooctane sulfonic acid co-treated with Cellulose] results in decreased expression of TLCD2 mRNA (PMID 36331819)
- [perfluorooctane sulfonic acid co-treated with Inulin] results in decreased expression of TLCD2 mRNA (PMID 36331819)
- [perfluorooctane sulfonic acid co-treated with Pectins] results in decreased expression of TLCD2 mRNA (PMID 36331819)
- [perfluorooctane sulfonic acid co-treated with Cellulose] results in decreased expression of TLCD4 mRNA (PMID 36331819)
- [perfluorooctane sulfonic acid co-treated with Cellulose] results in decreased expression of TLE1 mRNA (PMID 36331819)
- [perfluorooctane sulfonic acid co-treated with Inulin] results in decreased expression of TLE1 mRNA (PMID 36331819)
- [perfluorooctane sulfonic acid co-treated with Pectins] results in decreased expression of TLE1 mRNA (PMID 36331819)
- [perfluorooctane sulfonic acid co-treated with Cellulose] results in increased expression of TLE3 mRNA (PMID 36331819)
- [perfluorooctane sulfonic acid co-treated with Pectins] results in increased expression of TLE3 mRNA (PMID 36331819)
- [perfluorooctane sulfonic acid co-treated with Cellulose] results in decreased expression of TLK1 mRNA (PMID 36331819)
- [perfluorooctane sulfonic acid co-treated with Cellulose] results in decreased expression of TLR12 mRNA (PMID 36331819)
- [perfluorooctane sulfonic acid co-treated with Inulin] results in decreased expression of TLR12 mRNA (PMID 36331819)
- [perfluorooctane sulfonic acid co-treated with Pectins] results in decreased expression of TLR12 mRNA (PMID 36331819)
- [perfluorooctane sulfonic acid co-treated with Inulin] results in increased expression of TLR5 mRNA (PMID 36331819)
- [perfluorooctane sulfonic acid co-treated with Cellulose] results in increased expression of TLR7 mRNA (PMID 36331819)
- [perfluorooctane sulfonic acid co-treated with Cellulose] results in decreased expression of TM2D3 mRNA (PMID 36331819)
- [perfluorooctane sulfonic acid co-treated with Pectins] results in decreased expression of TM2D3 mRNA (PMID 36331819)
- [perfluorooctane sulfonic acid co-treated with Cellulose] results in increased expression of TM4SF1 mRNA (PMID 36331819)
- [perfluorooctane sulfonic acid co-treated with Inulin] results in increased expression of TM4SF20 mRNA (PMID 36331819)
- [perfluorooctane sulfonic acid co-treated with Pectins] results in increased expression of TM4SF20 mRNA (PMID 36331819)
- [perfluorooctane sulfonic acid co-treated with Cellulose] results in increased expression of TM4SF4 mRNA (PMID 36331819)
- [perfluorooctane sulfonic acid co-treated with Pectins] results in increased expression of TM4SF4 mRNA (PMID 36331819)
- [perfluorooctane sulfonic acid co-treated with Cellulose] results in decreased expression of TM7SF2 mRNA (PMID 36331819)
- [perfluorooctane sulfonic acid co-treated with Cellulose] results in decreased expression of TM9SF1 mRNA (PMID 36331819)
- [perfluorooctane sulfonic acid co-treated with Cellulose] results in decreased expression of TM9SF3 mRNA (PMID 36331819)
- [perfluorooctane sulfonic acid co-treated with Cellulose] results in increased expression of TMA16 mRNA (PMID 36331819)
- [perfluorooctane sulfonic acid co-treated with Pectins] results in increased expression of TMA16 mRNA (PMID 36331819)
- [perfluorooctane sulfonic acid co-treated with Cellulose] results in increased expression of TMBIM1 mRNA (PMID 36331819)
- [perfluorooctane sulfonic acid co-treated with Inulin] results in increased expression of TMBIM1 mRNA (PMID 36331819)
- [perfluorooctane sulfonic acid co-treated with Pectins] results in increased expression of TMBIM1 mRNA (PMID 36331819)
- [perfluorooctane sulfonic acid co-treated with Cellulose] results in increased expression of TMBIM4 mRNA (PMID 36331819)
- [perfluorooctane sulfonic acid co-treated with Inulin] results in increased expression of TMBIM6 mRNA (PMID 36331819)
- [perfluorooctane sulfonic acid co-treated with Inulin] results in decreased expression of TMC4 mRNA (PMID 36331819)
- [perfluorooctane sulfonic acid co-treated with Cellulose] results in increased expression of TMC6 mRNA (PMID 36331819)
- [perfluorooctane sulfonic acid co-treated with Cellulose] results in decreased expression of TMC7 mRNA (PMID 36331819)
- [perfluorooctane sulfonic acid co-treated with Pectins] results in decreased expression of TMC7 mRNA (PMID 36331819)
- [perfluorooctane sulfonic acid co-treated with Pectins] results in decreased expression of TMCC1 mRNA (PMID 36331819)
- [perfluorooctane sulfonic acid co-treated with Cellulose] results in decreased expression of TMCC3 mRNA (PMID 36331819)
- [perfluorooctane sulfonic acid co-treated with Inulin] results in increased expression of TMCO1 mRNA (PMID 36331819)
- [perfluorooctane sulfonic acid co-treated with Cellulose] results in increased expression of TMED3 mRNA (PMID 36331819)
- [perfluorooctane sulfonic acid co-treated with Cellulose] results in decreased expression of TMED4 mRNA (PMID 36331819)
- [perfluorooctane sulfonic acid co-treated with Inulin] results in decreased expression of TMED4 mRNA (PMID 36331819)
- [perfluorooctane sulfonic acid co-treated with Cellulose] results in decreased expression of TMED5 mRNA (PMID 36331819)
- [perfluorooctane sulfonic acid co-treated with Cellulose] results in increased expression of TMEM102 mRNA (PMID 36331819)
- [perfluorooctane sulfonic acid co-treated with Cellulose] results in decreased expression of TMEM104 mRNA (PMID 36331819)
- [perfluorooctane sulfonic acid co-treated with Pectins] results in decreased expression of TMEM108 mRNA (PMID 36331819)
- [perfluorooctane sulfonic acid co-treated with Cellulose] results in decreased expression of TMEM120A mRNA (PMID 36331819)
- [perfluorooctane sulfonic acid co-treated with Inulin] results in decreased expression of TMEM120A mRNA (PMID 36331819)
- [perfluorooctane sulfonic acid co-treated with Inulin] results in decreased expression of TMEM120B mRNA (PMID 36331819)
- [perfluorooctane sulfonic acid co-treated with Cellulose] results in increased expression of TMEM123 mRNA (PMID 36331819)
- [perfluorooctane sulfonic acid co-treated with Inulin] results in increased expression of TMEM123 mRNA (PMID 36331819)
- [perfluorooctane sulfonic acid co-treated with Pectins] results in increased expression of TMEM123 mRNA (PMID 36331819)
- [perfluorooctane sulfonic acid co-treated with Cellulose] results in decreased expression of TMEM127 mRNA (PMID 36331819)
- [perfluorooctane sulfonic acid co-treated with Cellulose] results in increased expression of TMEM129 mRNA (PMID 36331819)
- [perfluorooctane sulfonic acid co-treated with Inulin] results in increased expression of TMEM129 mRNA (PMID 36331819)
- [perfluorooctane sulfonic acid co-treated with Cellulose] results in decreased expression of TMEM131 mRNA (PMID 36331819)
- [perfluorooctane sulfonic acid co-treated with Inulin] results in decreased expression of TMEM131 mRNA (PMID 36331819)
- [perfluorooctane sulfonic acid co-treated with Pectins] results in decreased expression of TMEM131 mRNA (PMID 36331819)
- [perfluorooctane sulfonic acid co-treated with Cellulose] results in decreased expression of TMEM131L mRNA (PMID 36331819)
- [perfluorooctane sulfonic acid co-treated with Cellulose] results in increased expression of TMEM134 mRNA (PMID 36331819)
- [perfluorooctane sulfonic acid co-treated with Inulin] results in increased expression of TMEM134 mRNA (PMID 36331819)
- [perfluorooctane sulfonic acid co-treated with Pectins] results in increased expression of TMEM134 mRNA (PMID 36331819)
- [perfluorooctane sulfonic acid co-treated with Pectins] results in increased expression of TMEM136 mRNA (PMID 36331819)
- [perfluorooctane sulfonic acid co-treated with Inulin] results in increased expression of TMEM143 mRNA (PMID 36331819)
- [perfluorooctane sulfonic acid co-treated with Inulin] results in increased expression of TMEM14C mRNA (PMID 36331819)
- [perfluorooctane sulfonic acid co-treated with Cellulose] results in increased expression of TMEM150A mRNA (PMID 36331819)
- [perfluorooctane sulfonic acid co-treated with Inulin] results in increased expression of TMEM150A mRNA (PMID 36331819)
- [perfluorooctane sulfonic acid co-treated with Cellulose] results in increased expression of TMEM161A mRNA (PMID 36331819)
- [perfluorooctane sulfonic acid co-treated with Cellulose] results in decreased expression of TMEM163 mRNA (PMID 36331819)
- [perfluorooctane sulfonic acid co-treated with Pectins] results in increased expression of TMEM169 mRNA (PMID 36331819)
- [perfluorooctane sulfonic acid co-treated with Cellulose] results in increased expression of TMEM176A mRNA (PMID 36331819)
- [perfluorooctane sulfonic acid co-treated with Inulin] results in increased expression of TMEM176A mRNA (PMID 36331819)
- [perfluorooctane sulfonic acid co-treated with Pectins] results in increased expression of TMEM176A mRNA (PMID 36331819)
- [perfluorooctane sulfonic acid co-treated with Cellulose] results in increased expression of TMEM176B mRNA (PMID 36331819)
- [perfluorooctane sulfonic acid co-treated with Pectins] results in increased expression of TMEM176B mRNA (PMID 36331819)
- [perfluorooctane sulfonic acid co-treated with Inulin] results in decreased expression of TMEM178 mRNA (PMID 36331819)
- [perfluorooctane sulfonic acid co-treated with Cellulose] results in decreased expression of TMEM183A mRNA (PMID 36331819)
- [perfluorooctane sulfonic acid co-treated with Cellulose] results in increased expression of TMEM184A mRNA (PMID 36331819)
- [perfluorooctane sulfonic acid co-treated with Inulin] results in increased expression of TMEM184A mRNA (PMID 36331819)
- [perfluorooctane sulfonic acid co-treated with Pectins] results in increased expression of TMEM184A mRNA (PMID 36331819)
- [perfluorooctane sulfonic acid co-treated with Cellulose] results in increased expression of TMEM184C mRNA (PMID 36331819)
- [perfluorooctane sulfonic acid co-treated with Inulin] results in decreased expression of TMEM185B mRNA (PMID 36331819)
- [perfluorooctane sulfonic acid co-treated with Cellulose] results in increased expression of TMEM186 mRNA (PMID 36331819)
- [perfluorooctane sulfonic acid co-treated with Cellulose] results in decreased expression of TMEM19 mRNA (PMID 36331819)
- [perfluorooctane sulfonic acid co-treated with Pectins] results in decreased expression of TMEM19 mRNA (PMID 36331819)
- [perfluorooctane sulfonic acid co-treated with Cellulose] results in increased expression of TMEM192 mRNA (PMID 36331819)
- [perfluorooctane sulfonic acid co-treated with Cellulose] results in increased expression of TMEM200A mRNA (PMID 36331819)
- [perfluorooctane sulfonic acid co-treated with Cellulose] results in increased expression of TMEM204 mRNA (PMID 36331819)
- [perfluorooctane sulfonic acid co-treated with Cellulose] results in increased expression of TMEM205 mRNA (PMID 36331819)
- [perfluorooctane sulfonic acid co-treated with Inulin] results in increased expression of TMEM205 mRNA (PMID 36331819)
- [perfluorooctane sulfonic acid co-treated with Pectins] results in increased expression of TMEM205 mRNA (PMID 36331819)
- [perfluorooctane sulfonic acid co-treated with Cellulose] results in increased expression of TMEM209 mRNA (PMID 36331819)
- [perfluorooctane sulfonic acid co-treated with Cellulose] results in decreased expression of TMEM218 mRNA (PMID 36331819)
- [perfluorooctane sulfonic acid co-treated with Inulin] results in decreased expression of TMEM218 mRNA (PMID 36331819)
- [perfluorooctane sulfonic acid co-treated with Pectins] results in decreased expression of TMEM218 mRNA (PMID 36331819)
- [perfluorooctane sulfonic acid co-treated with Inulin] results in increased expression of TMEM220 mRNA (PMID 36331819)
- [perfluorooctane sulfonic acid co-treated with Inulin] results in decreased expression of TMEM221 mRNA (PMID 36331819)
- [perfluorooctane sulfonic acid co-treated with Cellulose] results in increased expression of TMEM222 mRNA (PMID 36331819)
- [perfluorooctane sulfonic acid co-treated with Pectins] results in increased expression of TMEM222 mRNA (PMID 36331819)
- [perfluorooctane sulfonic acid co-treated with Inulin] results in decreased expression of TMEM229A mRNA (PMID 36331819)
- [perfluorooctane sulfonic acid co-treated with Inulin] results in decreased expression of TMEM229B mRNA (PMID 36331819)
- [perfluorooctane sulfonic acid co-treated with Inulin] results in increased expression of TMEM230 mRNA (PMID 36331819)
- [perfluorooctane sulfonic acid co-treated with Inulin] results in decreased expression of TMEM231 mRNA (PMID 36331819)
- [perfluorooctane sulfonic acid co-treated with Cellulose] results in increased expression of TMEM237 mRNA (PMID 36331819)
- [perfluorooctane sulfonic acid co-treated with Inulin] results in decreased expression of TMEM237 mRNA (PMID 36331819)
- [perfluorooctane sulfonic acid co-treated with Inulin] results in increased expression of TMEM243 mRNA (PMID 36331819)
- [perfluorooctane sulfonic acid co-treated with Inulin] results in decreased expression of TMEM248 mRNA (PMID 36331819)
- [perfluorooctane sulfonic acid co-treated with Cellulose] results in decreased expression of TMEM25 mRNA (PMID 36331819)
- [perfluorooctane sulfonic acid co-treated with Cellulose] results in decreased expression of TMEM250 mRNA (PMID 36331819)
- [perfluorooctane sulfonic acid co-treated with Cellulose] results in increased expression of TMEM251 mRNA (PMID 36331819)
- [perfluorooctane sulfonic acid co-treated with Cellulose] results in decreased expression of TMEM252 mRNA (PMID 36331819)
- [perfluorooctane sulfonic acid co-treated with Cellulose] results in decreased expression of TMEM256 mRNA (PMID 36331819)
- [perfluorooctane sulfonic acid co-treated with Cellulose] results in increased expression of TMEM258 mRNA (PMID 36331819)
- [perfluorooctane sulfonic acid co-treated with Pectins] results in increased expression of TMEM258 mRNA (PMID 36331819)
- [perfluorooctane sulfonic acid co-treated with Inulin] results in decreased expression of TMEM263 mRNA (PMID 36331819)
- [perfluorooctane sulfonic acid co-treated with Cellulose] results in decreased expression of TMEM266 mRNA (PMID 36331819)
- [perfluorooctane sulfonic acid co-treated with Cellulose] results in increased expression of TMEM267 mRNA (PMID 36331819)
- [perfluorooctane sulfonic acid co-treated with Cellulose] results in decreased expression of TMEM268 mRNA (PMID 36331819)
- [perfluorooctane sulfonic acid co-treated with Cellulose] results in decreased expression of TMEM30A mRNA (PMID 36331819)
- [perfluorooctane sulfonic acid co-treated with Inulin] results in increased expression of TMEM38B mRNA (PMID 36331819)
- [perfluorooctane sulfonic acid co-treated with Pectins] results in increased expression of TMEM38B mRNA (PMID 36331819)
- [perfluorooctane sulfonic acid co-treated with Cellulose] results in decreased expression of TMEM39A mRNA (PMID 36331819)
- [perfluorooctane sulfonic acid co-treated with Pectins] results in decreased expression of TMEM39A mRNA (PMID 36331819)
- [perfluorooctane sulfonic acid co-treated with Cellulose] results in decreased expression of TMEM39B mRNA (PMID 36331819)
- [perfluorooctane sulfonic acid co-treated with Inulin] results in decreased expression of TMEM41A mRNA (PMID 36331819)
- [perfluorooctane sulfonic acid co-treated with Cellulose] results in increased expression of TMEM43 mRNA (PMID 36331819)
- [perfluorooctane sulfonic acid co-treated with Inulin] results in decreased expression of TMEM45B mRNA (PMID 36331819)
- [perfluorooctane sulfonic acid co-treated with Pectins] results in increased expression of TMEM5 mRNA (PMID 36331819)
- [perfluorooctane sulfonic acid co-treated with Cellulose] results in increased expression of TMEM50A mRNA (PMID 36331819)
- [perfluorooctane sulfonic acid co-treated with Cellulose] results in increased expression of TMEM51 mRNA (PMID 36331819)
- [perfluorooctane sulfonic acid co-treated with Inulin] results in increased expression of TMEM51 mRNA (PMID 36331819)
- [perfluorooctane sulfonic acid co-treated with Pectins] results in increased expression of TMEM51 mRNA (PMID 36331819)
- [perfluorooctane sulfonic acid co-treated with Cellulose] results in increased expression of TMEM51OS1 mRNA (PMID 36331819)
- [perfluorooctane sulfonic acid co-treated with Cellulose] results in increased expression of TMEM60 mRNA (PMID 36331819)
- [perfluorooctane sulfonic acid co-treated with Pectins] results in increased expression of TMEM60 mRNA (PMID 36331819)
- [perfluorooctane sulfonic acid co-treated with Cellulose] results in increased expression of TMEM62 mRNA (PMID 36331819)
- [perfluorooctane sulfonic acid co-treated with Inulin] results in increased expression of TMEM62 mRNA (PMID 36331819)
- [perfluorooctane sulfonic acid co-treated with Cellulose] results in decreased expression of TMEM63A mRNA (PMID 36331819)
- [perfluorooctane sulfonic acid co-treated with Pectins] results in decreased expression of TMEM63A mRNA (PMID 36331819)
- [perfluorooctane sulfonic acid co-treated with Cellulose] results in decreased expression of TMEM63B mRNA (PMID 36331819)
- [perfluorooctane sulfonic acid co-treated with Cellulose] results in increased expression of TMEM65 mRNA (PMID 36331819)
- [perfluorooctane sulfonic acid co-treated with Pectins] results in increased expression of TMEM65 mRNA (PMID 36331819)
- [perfluorooctane sulfonic acid co-treated with Pectins] results in increased expression of TMEM69 mRNA (PMID 36331819)
- [perfluorooctane sulfonic acid co-treated with Inulin] results in increased expression of TMEM70 mRNA (PMID 36331819)
- [perfluorooctane sulfonic acid co-treated with Pectins] results in increased expression of TMEM70 mRNA (PMID 36331819)
- [perfluorooctane sulfonic acid co-treated with Cellulose] results in increased expression of TMEM74B mRNA (PMID 36331819)
- [perfluorooctane sulfonic acid co-treated with Inulin] results in decreased expression of TMEM86A mRNA (PMID 36331819)
- [perfluorooctane sulfonic acid co-treated with Inulin] results in increased expression of TMEM86B mRNA (PMID 36331819)
- [perfluorooctane sulfonic acid co-treated with Inulin] results in increased expression of TMEM87B mRNA (PMID 36331819)
- [perfluorooctane sulfonic acid co-treated with Cellulose] results in increased expression of TMEM88 mRNA (PMID 36331819)
- [perfluorooctane sulfonic acid co-treated with Inulin] results in increased expression of TMEM9 mRNA (PMID 36331819)
- [perfluorooctane sulfonic acid co-treated with Cellulose] results in decreased expression of TMEM94 mRNA (PMID 36331819)
- [perfluorooctane sulfonic acid co-treated with Cellulose] results in increased expression of TMEM97 mRNA (PMID 36331819)
- [perfluorooctane sulfonic acid co-treated with Inulin] results in increased expression of TMEM97 mRNA (PMID 36331819)
- [perfluorooctane sulfonic acid co-treated with Pectins] results in increased expression of TMEM97 mRNA (PMID 36331819)
- [perfluorooctane sulfonic acid co-treated with Inulin] results in increased expression of TMEM98 mRNA (PMID 36331819)
- [perfluorooctane sulfonic acid co-treated with Inulin] results in increased expression of TMIGD1 mRNA (PMID 36331819)
- [perfluorooctane sulfonic acid co-treated with Inulin] results in decreased expression of TMOD3 mRNA (PMID 36331819)
- [perfluorooctane sulfonic acid co-treated with Cellulose] results in increased expression of TMPRSS2 mRNA (PMID 36331819)
- [perfluorooctane sulfonic acid co-treated with Pectins] results in increased expression of TMPRSS2 mRNA (PMID 36331819)
- [perfluorooctanoic acid co-treated with perfluorooctane sulfonic acid co-treated with perfluoro-n-nonanoic acid co-treated with perfluorohexanesulfonic acid co-treated with ammonium 2,3,3,3-tetrafluoro-2-(heptafluoropropoxy)-propanoate] affects the expression of TMPRSS2 mRNA (PMID 36270329)
- [perfluorooctane sulfonic acid co-treated with Cellulose] results in increased expression of TMPRSS4 mRNA (PMID 36331819)
- [perfluorooctane sulfonic acid co-treated with Cellulose] results in decreased expression of TMPRSS6 mRNA (PMID 36331819)
- [perfluorooctane sulfonic acid co-treated with Pectins] results in decreased expression of TMPRSS6 mRNA (PMID 36331819)
- [perfluorooctane sulfonic acid co-treated with Cellulose] results in increased expression of TMPRSS7 mRNA (PMID 36331819)
- [perfluorooctane sulfonic acid co-treated with Inulin] results in increased expression of TMPRSS7 mRNA (PMID 36331819)
- [perfluorooctane sulfonic acid co-treated with Pectins] results in increased expression of TMPRSS7 mRNA (PMID 36331819)
- [perfluorooctane sulfonic acid co-treated with Cellulose] results in decreased expression of TMPRSS9 mRNA (PMID 36331819)
- [perfluorooctane sulfonic acid co-treated with Cellulose] results in increased expression of TMSB10 mRNA (PMID 36331819)
- [perfluorooctane sulfonic acid co-treated with Cellulose] results in increased expression of TMSB4X mRNA (PMID 36331819)
- [perfluorooctane sulfonic acid co-treated with Cellulose] results in increased expression of TMT1A mRNA (PMID 36331819)
- [perfluorooctane sulfonic acid co-treated with Inulin] results in increased expression of TMT1A mRNA (PMID 36331819)
- [perfluorooctane sulfonic acid co-treated with Pectins] results in increased expression of TMT1A mRNA (PMID 36331819)
- [perfluorooctane sulfonic acid co-treated with Cellulose] results in increased expression of TMT1B mRNA (PMID 36331819)
- [perfluorooctane sulfonic acid co-treated with Pectins] results in increased expression of TMT1B mRNA (PMID 36331819)
- [perfluorooctane sulfonic acid co-treated with Cellulose] results in decreased expression of TMUB1 mRNA (PMID 36331819)
- [perfluorooctane sulfonic acid co-treated with Cellulose] results in increased expression of TMX2 mRNA (PMID 36331819)
- [perfluorooctane sulfonic acid co-treated with Cellulose] results in decreased expression of TMX4 mRNA (PMID 36331819)
- [perfluorooctane sulfonic acid co-treated with Inulin] results in decreased expression of TNC mRNA (PMID 36331819)
- 1,2-bis(2-aminophenoxy)ethane N,N,N',N'-tetraacetic acid acetoxymethyl ester inhibits the reaction [perfluorooctane sulfonic acid results in increased expression of TNF mRNA] (PMID 34006824)
- 1,2-bis(2-aminophenoxy)ethane N,N,N',N'-tetraacetic acid acetoxymethyl ester inhibits the reaction [perfluorooctane sulfonic acid results in increased secretion of TNF protein] (PMID 34006824)
- 2-(2-amino-3-methoxyphenyl)-4H-1-benzopyran-4-one inhibits the reaction [perfluorooctane sulfonic acid results in increased expression of TNF mRNA] (PMID 25677194)
- 2-(2-amino-3-methoxyphenyl)-4H-1-benzopyran-4-one inhibits the reaction [perfluorooctane sulfonic acid results in increased secretion of TNF protein] (PMID 25677194)
- chelerythrine inhibits the reaction [perfluorooctane sulfonic acid results in increased expression of TNF mRNA] (PMID 34006824)
- chelerythrine inhibits the reaction [perfluorooctane sulfonic acid results in increased secretion of TNF protein] (PMID 34006824)
- lipopolysaccharide, E coli O55-B5 promotes the reaction [perfluorooctane sulfonic acid affects the expression of TNF protein] (PMID 19540903)
- pyrazolanthrone inhibits the reaction [perfluorooctane sulfonic acid results in increased expression of TNF mRNA] (PMID 25677194)
- pyrazolanthrone inhibits the reaction [perfluorooctane sulfonic acid results in increased secretion of TNF protein] (PMID 25677194)
- [perfluorooctane sulfonic acid co-treated with Cellulose] results in decreased expression of TNFAIP1 mRNA (PMID 36331819)
- [perfluorooctane sulfonic acid co-treated with Inulin] results in decreased expression of TNFAIP8 mRNA (PMID 36331819)
- [perfluorooctane sulfonic acid co-treated with Cellulose] results in decreased expression of TNFAIP8L1 mRNA (PMID 36331819)
- [perfluorooctane sulfonic acid co-treated with Inulin] results in decreased expression of TNFAIP8L1 mRNA (PMID 36331819)
- [perfluorooctane sulfonic acid co-treated with Pectins] results in decreased expression of TNFAIP8L1 mRNA (PMID 36331819)
- [perfluorooctane sulfonic acid co-treated with Cellulose] results in increased expression of TNFRSF10B mRNA (PMID 36331819)
- [perfluorooctane sulfonic acid co-treated with Cellulose] results in increased expression of TNFRSF12A mRNA (PMID 36331819)
- [perfluorooctane sulfonic acid co-treated with Cellulose] results in increased expression of TNFRSF19 mRNA (PMID 36331819)
- [perfluorooctane sulfonic acid co-treated with Pectins] results in increased expression of TNFRSF19 mRNA (PMID 36331819)
- [perfluorooctane sulfonic acid co-treated with Cellulose] results in increased expression of TNFRSF1A mRNA (PMID 36331819)
- [perfluorooctane sulfonic acid co-treated with Cellulose] results in decreased expression of TNFRSF1B mRNA (PMID 36331819)
- [perfluorooctane sulfonic acid co-treated with Inulin] results in decreased expression of TNFRSF1B mRNA (PMID 36331819)
- [perfluorooctane sulfonic acid co-treated with Pectins] results in decreased expression of TNFRSF1B mRNA (PMID 36331819)
- [perfluorooctane sulfonic acid co-treated with Cellulose] results in increased expression of TNFRSF22 mRNA (PMID 36331819)
- [perfluorooctane sulfonic acid co-treated with Pectins] results in increased expression of TNFRSF22 mRNA (PMID 36331819)
- [perfluorooctane sulfonic acid co-treated with Cellulose] results in increased expression of TNFRSF23 mRNA (PMID 36331819)
- [perfluorooctane sulfonic acid co-treated with Cellulose] results in decreased expression of TNFSFM13 mRNA (PMID 36331819)
- [perfluorooctane sulfonic acid co-treated with Cellulose] results in increased expression of TNIP1 mRNA (PMID 36331819)
- [perfluorooctane sulfonic acid co-treated with Cellulose] results in decreased expression of TNKS2 mRNA (PMID 36331819)
- [perfluorooctane sulfonic acid co-treated with Cellulose] results in increased expression of TNNC1 mRNA (PMID 36331819)
- [perfluorooctane sulfonic acid co-treated with Cellulose] results in decreased expression of TNPO2 mRNA (PMID 36331819)
- [perfluorooctane sulfonic acid co-treated with Cellulose] results in decreased expression of TNPO3 mRNA (PMID 36331819)
- [perfluorooctane sulfonic acid co-treated with Inulin] results in decreased expression of TNRC18 mRNA (PMID 36331819)
- [perfluorooctane sulfonic acid co-treated with Pectins] results in decreased expression of TNRC18 mRNA (PMID 36331819)
- [perfluorooctane sulfonic acid co-treated with Cellulose] results in decreased expression of TNRC6A mRNA (PMID 36331819)
- [perfluorooctane sulfonic acid co-treated with Cellulose] results in decreased expression of TNRC6C mRNA (PMID 36331819)
- [perfluorooctane sulfonic acid co-treated with Inulin] results in decreased expression of TNRC6C mRNA (PMID 36331819)
- [perfluorooctane sulfonic acid co-treated with Inulin] results in decreased expression of TNS1 mRNA (PMID 36331819)
- [perfluorooctane sulfonic acid co-treated with Pectins] results in increased expression of TNS3 mRNA (PMID 36331819)
- [perfluorooctane sulfonic acid co-treated with Cellulose] results in increased expression of TNXB mRNA (PMID 36331819)
- [perfluorooctane sulfonic acid co-treated with Cellulose] results in decreased expression of TOB1 mRNA (PMID 36331819)
- [perfluorooctane sulfonic acid co-treated with Inulin] results in decreased expression of TOB1 mRNA (PMID 36331819)
- [perfluorooctane sulfonic acid co-treated with Cellulose] results in decreased expression of TOB2 mRNA (PMID 36331819)
- [perfluorooctane sulfonic acid co-treated with Inulin] results in decreased expression of TOB2 mRNA (PMID 36331819)
- [perfluorooctane sulfonic acid co-treated with Pectins] results in decreased expression of TOB2 mRNA (PMID 36331819)
- [perfluorooctane sulfonic acid co-treated with Cellulose] results in decreased expression of TOLLIP mRNA (PMID 36331819)
- [perfluorooctane sulfonic acid co-treated with Inulin] results in decreased expression of TOM1 mRNA (PMID 36331819)
- [perfluorooctane sulfonic acid co-treated with Cellulose] results in decreased expression of TOM1L2 mRNA (PMID 36331819)
- [perfluorooctane sulfonic acid co-treated with Inulin] results in decreased expression of TOM1L2 mRNA (PMID 36331819)
- [perfluorooctane sulfonic acid co-treated with Cellulose] results in increased expression of TOMM22 mRNA (PMID 36331819)
- [perfluorooctane sulfonic acid co-treated with Pectins] results in increased expression of TOMM22 mRNA (PMID 36331819)
- [perfluorooctane sulfonic acid co-treated with Inulin] results in decreased expression of TOMM34 mRNA (PMID 36331819)
- [perfluorooctane sulfonic acid co-treated with Cellulose] results in increased expression of TOMM40 mRNA (PMID 36331819)
- [perfluorooctane sulfonic acid co-treated with Pectins] results in increased expression of TOMM40 mRNA (PMID 36331819)
- [perfluorooctane sulfonic acid co-treated with Cellulose] results in decreased expression of TOMM40L mRNA (PMID 36331819)
- [perfluorooctane sulfonic acid co-treated with Cellulose] results in increased expression of TOMM5 mRNA (PMID 36331819)
